Drug: Elsubrutinib (USAN/INN)
KEGG drug D12158

Properties:
- Formula: C17H19N3O2
- Exact mass: 297.1477
- Mol weight: 297.35

Efficacy:
- Autoimmune disease treatment, Bruton's tyrosine kinase inhibitor

Targets:
- BTK

Pathways of the targets:
- NF-kappa B signaling pathway (hsa04064)
- Osteoclast differentiation (hsa04380)
- B cell receptor signaling pathway (hsa04662)
- Fc epsilon RI signaling pathway (hsa04664)

Class:
- Antineoplastic
- DG01918  Tyrosine kinase inhibitor
- DG02022  BTK inhibitor

Classification:
- Drug groups > Antineoplastic > DG01918  Tyrosine kinase inhibitor > DG02022  BTK inhibitor
- Target-based classification of drugs > Protein kinases > Non-receptor tyrosine kinases > TEC family > BTK

Comment:
- Treatment of rheumatoid arthiritis and systemic lupus erythematosus

Cross-references:
- CAS: 1643570-24-4
- PubChem: 497620571
